Robenidine
KEGG drug group DG02902

Members:
D08486  Robenidine (INN)
D05741  Robenidine hydrochloride (USAN)
